Organism: Pseudomonas aeruginosa PAO1
Location: Unknown
General function: metabolic process
Specific function: catalytic activity

Gene Ontology:
Function: catalytic activity
Process: metabolic process

Protein: probable hydrolase (PA2698)